# F12
Organism: Homo sapiens
Identifier: P00748
Protein name: Coagulation factor XII

Regulation collected from pathway and interaction resources:
1. KLKB1 (Plasma kallikrein) activates F12 [HPRD, SIGNOR, Wang; PMID 3521732, 28966616]
2. MMP12 (Macrophage metalloelastase) inhibits F12 [HPRD, HPRD-phos, SIGNOR; PMID 10930399]
3. MMP13 (Collagenase 3) inhibits F12 [HPRD, SIGNOR; PMID 10930399]
4. MMP14 (Matrix metalloproteinase-14) inhibits F12 [HPRD, SIGNOR; PMID 10930399]
5. SERPINA1 (Alpha-1-antitrypsin) inhibits F12 [SIGNOR; PMID 26707513]
6. SERPINC1 (Antithrombin-III) inhibits F12 [SIGNOR; PMID 31030036]
7. SERPINE1 (Plasminogen activator inhibitor 1) inhibits F12 [SIGNOR; PMID 26707513]
8. SERPING1 (Plasma protease C1 inhibitor) inhibits F12 [SIGNOR, Wang; PMID 26707513]
9. Signalling regulators without a cited paper, each activates F12: KNG1 [SPIKE, Wang]
10. Signalling regulators without a cited paper, each inhibits F12: PHGDH [Wang]
11. ESR1 (Estrogen receptor) induces transcription of F12 [ExTRI, RegNetwork, SIGNOR, TRED, TRRUST, DoRothEA confidence A; PMID 11459781, 9794469]
12. HNF4A (Hepatocyte nuclear factor 4-alpha) represses transcription of F12 [ExTRI, SIGNOR; PMID 19786295, 9794469]
13. Small molecules without a cited paper, each acts on F12: 387447 [CancerDrugsDB]
14. Cleavage at Arg353 by KLKB1 [SIGNOR; PMID 28966616]
15. Cleavage at Gly376 by MMP14 [SIGNOR; PMID 10930399]; MMP13 [SIGNOR; PMID 10930399]; MMP12 [HPRD, SIGNOR; PMID 10930399]
16. Binding partners, no direction known: APP [HPRD, SPIKE; PMID 11589915, 16189514]

Intercellular roles and location: ecm regulator, extracellular, intracellular, receptor, secreted